Pathway figure: Mechanisms involved in peritoneal fibrosis
Paper: Peritoneal Dialysis -Associated Fibrosis: Emerging Mechanisms and Therapeutic Opportunities. Narayan Prasad, et al. Front Pharmacol. 2025;16(NA). PMC12411780, F1

Caption: Mechanisms involved in peritoneal fibrosis. During long term PD peritoneal membrane is exposed to various insults that cause inflammation and injury such as, PMCs, ECs, macrophages and neutrophils produce various proinflammatory cytokines and growth factors. After activation, recognition process of bacterial pathogens occurs via TLRs, then after they undergo activation of the nuclear factor-kappa B (NF-kB) signalling pathway. This leads to the secretion of various inflammatory cytokines, including IL-6, IL-1β, IL-8, TNF-α, MCP-1, and MIP 2. These factors induce EMT process of PMCs, which results in fibroblast-like cells transformation that secrete ECM. They also elicit chronic inflammation and angiogenesis in the peritoneal cavity. The above processes contribute to the proliferation of fibroblasts and collagen deposition, which cause the thickening and stiffening of the peritoneum leading to peritoneal fibrosis. Abbreviations: PD, Peritoneal Dialysis; PMCs, Peritoneal Mesothelial Cells; ECs, Endothelial Cells; TLRs, Toll Like Receptors; IL, Interleukins; EMT, Epithelial to Mesenchymal Transition; ECM, Extracellular Matrix
